Organism: Arabidopsis thaliana
Source: PlantGSEA

Genes (13):
- ACA.l (autoinhibited Ca2+/ATPase II)
- ALA1 (aminophospholipid ATPase 1)
- ALA2 (aminophospholipid ATPase 2)
- ALA3 (aminophospholipid ATPase 3)
- AT1G17500 (ATPase E1-E2 type family protein / haloacid dehalogenase-like hydrolase family protein)
- AT1G26130 (ATPase E1-E2 type family protein / haloacid dehalogenase-like hydrolase family protein)
- AT1G54280 (ATPase E1-E2 type family protein / haloacid dehalogenase-like hydrolase family protein)
- AT1G68710 (ATPase E1-E2 type family protein / haloacid dehalogenase-like hydrolase family protein)
- AT1G72700 (ATPase E1-E2 type family protein / haloacid dehalogenase-like hydrolase family protein)
- AT3G13900 (ATPase E1-E2 type family protein / haloacid dehalogenase-like hydrolase family protein)
- AT3G25610 (ATPase E1-E2 type family protein / haloacid dehalogenase-like hydrolase family protein)
- AT3G27870 (ATPase E1-E2 type family protein / haloacid dehalogenase-like hydrolase family protein)
- HMA3 (heavy metal atpase 3)

Gene set: PRIMARY_PUMPS_(ATPASES)_GENE_FAMILIES_PUTATIVE_P-TYPE_ATPASE_FAMILY
Primary Pumps (ATPases) Gene Families ,Putative P-type ATPase family
Collection: other
